MNXR147877: L-cysteine hydrogen-sulfide-lyase (adding HCN)

Reaction: 3-cyano-L-alanine + hydrogen sulfide + H(+) = hydrogen cyanide + L-cysteine
Mass and charge balanced.
Compounds:
- 3-cyano-L-alanine (MNXM1105116; chebi:77860), C4H6N2O2, charge 0, SMILES N#CC[C@H]([NH3+])C(=O)[O-]
- hydrogen sulfide (MNXM1366460; chebi:29919), HS, charge -1, SMILES [H][S-]
- H(+) (MNXM1; mnx:PROTON), H, charge 1, SMILES [H+]
- hydrogen cyanide (MNXM727657; chebi:18407), CHN, charge 0, SMILES [H]C#N
- L-cysteine (MNXM738068; chebi:35235), C3H7NO2S, charge 0, SMILES [NH3+][C@@H](CS)C(=O)[O-]
EC numbers: 4.4.1.9 (L-3-cyanoalanine synthase)

The same reaction in each source database:
- KEGG R03524 (L-cysteine hydrogen-sulfide-lyase (adding HCN)): L-Cysteine + Hydrogen cyanide <=> Hydrogen sulfide + 3-Cyano-L-alanine
- MetaCyc L-3-CYANOALANINE-SYNTHASE-RXN: L-cysteine + hydrogen cyanide <=> H+ + hydrogen sulfide + 3-cyano-L-alanine
- Rhea 17821: hydrogen cyanide + L-cysteine = 3-cyano-L-alanine + hydrogen sulfide + H(+)
- ModelSEED rxn02516 (L-cysteine hydrogen-sulfide-lyase (adding HCN); Cysteine hydrogen-sulfide-lyase (adding HCN); L-3-cyanoalanine synthase; L-cysteine hydrogen-sulfide-lyase (adding hydrogen cyanide, L-3-cyanoalanine-forming); R03524; beta-cyano-L-alanine synthase; beta-cyanoalanine synthase; beta-cyanoalanine synthetase): L-Cysteine + HCN = H+ + H2S + L-3-Cyanoalanine
- ModelSEED rxn15369 (Cysteine hydrogen-sulfide-lyase (adding HCN); L-3-cyanoalanine synthase; L-cysteine hydrogen-sulfide-lyase (adding HCN); L-cysteine hydrogen-sulfide-lyase (adding hydrogen cyanide, L-3-cyanoalanine-forming); R02846; beta-cyano-L-alanine synthase; beta-cyanoalanine synthase; beta-cyanoalanine synthetase): L-Cysteine + HCN = H+ + H2S + L-3-Cyanoalanine
- ModelSEED rxn19997 (beta-cyano-L-alanine synthase; Cysteine hydrogen-sulfide-lyase (adding HCN); L-3-CYANOALANINE-SYNTHASE-RXN.m; L-3-cyanoalanine synthase; L-cysteine hydrogen-sulfide-lyase (adding HCN); L-cysteine hydrogen-sulfide-lyase (adding hydrogen cyanide, L-3-cyanoalanine-forming); beta-cyanoalanine synthase; beta-cyanoalanine synthetase): L-Cysteine + HCN = H+ + H2S + L-3-Cyanoalanine
